Reaction: diphosphate + H(+) + AMP + N(1)-(3,4-dihydroxybenzoyl)-N(8),N'(8)-citryl-bis(spermidine) = N(1)-(3,4-dihydroxybenzoyl)-N(8)-citryl-spermidine + spermidine + ATP
Mass and charge balanced.

The same reaction in each source database:
- KEGG: N1-(3,4-Dihydroxybenzoyl)-N8-citryl spermidine + Spermidine + ATP <=> N1-(3,4-Dihydroxybenzoyl)-N8,N'8-citryl-bis(spermidine) + AMP + Diphosphate
- MetaCyc: N1-(3,4-dihydroxybenzoyl)-N8-citryl-spermidine + spermidine + ATP => H+ + N1-(3,4-dihydroxybenzoyl)-N8,N'8-citryl-bis(spermidine) + AMP + diphosphate
- Rhea: N(1)-(3,4-dihydroxybenzoyl)-N(8)-citryl-spermidine + spermidine + ATP = N(1)-(3,4-dihydroxybenzoyl)-N(8),N'(8)-citryl-bis(spermidine) + AMP + diphosphate + H(+)
- ModelSEED: ATP + Spermidine + 3,4-dihydroxybenzoate-spermidine-citrate = PPi + AMP + 2 H+ + N1-(3,4-dihydroxybenzoyl)-N8,N'8-citryl-bis(spermidine)

Names: RXN-10678.c
EC numbers: 6.3.2; 6.3.2.-
Source identifiers: KEGG R12599, MetaCyc RXN-10678, Rhea 63816, ModelSEED rxn21036
MetaNetX MNXR140173
